MDC1: pathway-derived functional interactions
Reactome functional interaction network. Organism: Homo sapiens.

MDC1 acts on [activation, same complex, shared input] DCLRE1C.
MDC1 acts on [activation] SMC1A, SMC3, TRIM28.
MDC1 acts on [catalysis, shared input] RPS27A, UBA52, UBB, UBC.
MDC1 acts on and is acted on by [activation, catalysis, same complex, shared input] CHEK2.
MDC1 acts on and is acted on by [catalysis, shared input] SUMO1, SUMO2, UBE2I.
MDC1 is acted on by [activation, same complex, shared input] UBE2N.
MDC1 is acted on by [catalysis, shared input] SUMO3.
MDC1 is acted on by [catalysis] PPP5C, RNF4.
MDC1 is acted on by [expression control] BCL3, BCLAF1, SMARCA4, TAF1.
MDC1 is functionally linked, without direction, to [same complex, shared input] ABRAXAS1, ATM, BABAM1, BABAM2, BARD1, BRCA1, BRCC3, H2AX, H3-4, H4C1, HERC2, KAT5, KDM4A, KDM4B, MRE11, NBN, NSD2, PAXIP1, PIAS4, RAD50, RIF1, RNF168, RNF8, TP53BP1, UBE2V2, UIMC1.
MDC1 is functionally linked, without direction, to [shared input] CTBP1, RBBP8, XRCC5, XRCC6.